Proposed signaling pathways through which E2 reduces BCRP transport activity and protein expression in brain capillaries
Estrogen Receptor β Signaling through Phosphatase and Tensin Homolog/Phosphoinositide 3-Kinase/Akt/Glycogen Synthase Kinase 3 Down-Regulates Blood-Brain Barrier Breast Cancer Resistance Protein. A. M. S. Hartz, et al. J Pharmacol Exp Ther. 2010 Aug;334(2):467-476. PMC2913769, F9

Proposed signaling pathways through which E2 reduces BCRP transport activity and protein expression in brain capillaries. Pathway A was characterized previously (). Pathway B is described in the present study. We speculate that the two pathways are linked in that transporter internalization must precede proteasomal degradation. It remains to be determined whether PTEN/PI3K/Akt/GSK3 signaling directs internalized BCRP to the proteasome or whether it stimulates ubiquitination and processing of the protein.

Possible Homo sapiens genes, matched automatically to the figure's text: GSK3A, ESR2, ESR1, GSK3B, ABCG2, PTEN
